Pathway figure: The Cys biosynthetic pathway
Paper: The sac Mutants of Chlamydomonas reinhardtii Reveal Transcriptional and Posttranscriptional Control of Cysteine Biosynthesis. Cristina G. Ravina, et al. Plant Physiol. 2002 Dec;130(4):2076-2084. PMC166719, F1
